One subsystem of iY75_1357, a genome-scale metabolic model of Escherichia coli str. K-12 substr. W3110: 5 reactions and 2 genes.

reaction | equation | compartment | EC | gene rule | PMID
Tartrate facilitated transport periplasm | L-tartrate [periplasm] <-> L-tartrate [cytosol] | several | - | - | -
Aminoimidazole riboside facilitated transport periplasm | Aminoimidazole-riboside [periplasm] <-> Aminoimidazole-riboside [cytosol] | several | - | - | -
L cystine uptake via ABC system periplasm | ATP [cytosol] + L Cystine [periplasm] + H2O [cytosol] -> ADP [cytosol] + L Cystine [cytosol] + H+ [cytosol] + Phosphate [cytosol] | several | 3.6.3.21 | - | -
Oxaloacetate transport via proton symport 2 H  periplasm | 2 H+ [periplasm] + Oxaloacetate [periplasm] -> 2 H+ [cytosol] + Oxaloacetate [cytosol] | several | - | Y7U_RS19525 | -
4 hydroxyphenylacetate transport in via proton symport periplasm | 4-Hydroxyphenylacetate [periplasm] + H+ [periplasm] -> 4-Hydroxyphenylacetate [cytosol] + H+ [cytosol] | several | - | Y7U_RS11765 | -

Subsystem: Transport Inner Membrane